Relations of Homo sapiens 3-hydroxytetracosanoyl-CoA in Recon X, through Pathway Commons
These relations were computed from reaction records, so a cited paper may support only one of the underlying steps.

3-hydroxytetracosanoyl-CoA is produced from 3-oxotetracosanoyl-CoA [PMID 10479480].
3-hydroxytetracosanoyl-CoA is used to produce 3-oxotetracosanoyl-CoA [PMID 10479480].